Flumazenil
Mus musculus, Comparative Toxicogenomics Database, MeSH D005442

Interactions in context:
- [Flumazenil binds to and results in decreased activity of TSPO protein] which results in decreased susceptibility to Nicotine (PMID 7862733)

Effects on cell and tissue processes:
- Flumazenil inhibits the reaction [dehydrofukinone inhibits the reaction [Potassium Chloride results in increased calcium ion import]], in Cerebral Cortex, Synaptosomes (PMID 28733205)
- Flumazenil inhibits the reaction [dehydrofukinone analog results in increased exploration behavior] (PMID 31075342)
- Flumazenil inhibits the reaction [dehydrofukinone results in increased exploration behavior] (PMID 31075342)
- Flumazenil inhibits the reaction [Diazepam results in increased exploration behavior] (PMID 31075342)
- Flumazenil inhibits the reaction [Oils, Volatile results in increased exploration behavior] (PMID 31075342)
- Flumazenil inhibits the reaction [dehydrofukinone analog results in increased grooming behavior] (PMID 31075342)
- Flumazenil inhibits the reaction [dehydrofukinone results in increased grooming behavior] (PMID 31075342)
- Flumazenil inhibits the reaction [Diazepam results in increased grooming behavior] (PMID 31075342)
- Flumazenil inhibits the reaction [Oils, Volatile results in increased grooming behavior] (PMID 31075342)
- Flumazenil inhibits the reaction [dehydrofukinone inhibits the reaction [Potassium Chloride results in increased membrane depolarization]], in Cerebral Cortex, Synaptosomes (PMID 28733205)
- Flumazenil inhibits the reaction [Diazepam inhibits the reaction [Potassium Chloride results in increased membrane depolarization]], in Cerebral Cortex, Synaptosomes (PMID 28733205)
- Flumazenil inhibits the reaction [dehydrofukinone results in increased membrane hyperpolarization], in Cerebral Cortex, Synaptosomes (PMID 28733205)
